MNXR137483: carboxymycobactin-Fe3-loading

Reaction: iron-III--chelated-carboxymycobactin-T--R8-carbon--final-carbon-is-carboxyl-group (MNXM11904) [side 1] = Fe(3+) (MNXM1370984) [side 2] + carboxymycobactin-T--R8-carbon--final-carbon-is-carboxyl-group (MNXM8373) [side 1]
Not balanced or not checked. Transport between compartments.

The same reaction in each source database:
- ModelSEED rxn13439 (carboxymycobactin-Fe3-loading; CMCBTFL): Fe+3 [inside] + carboxymycobactin-T--R8-carbon--final-carbon-is-carboxyl-group [outside] = iron-III--chelated-carboxymycobactin-T--R8-carbon--final-carbon-is-carboxyl-group [outside]
